Sept1, septin 1 (Rattus norvegicus)
===================================

Lipid-related gene in the LIPID MAPS Proteome Database (LMP013102). Gene ID 293507. UniProt Q5EB96.

Alternate names: septin-1;
Map Location: 1q36
Function: Filament-forming cytoskeletal GTPase (By similarity). May play a role in cytokinesis (Potential). {ECO:0000250, ECO:0000305}.
Similarity: Belongs to the TRAFAC class TrmE-Era-EngA-EngB-Septin- like GTPase superfamily. Septin GTPase family
Similarity: Contains 1 septin-type G (guanine nucleotide-binding) domain
Subcellular Location: Cytoplasm . Cytoplasm, cytoskeleton . Cytoplasm, cytoskeleton, microtubule organizing center, centrosome . Midbody . Note=Remains at the centrosomes and the nearby microtubules throughout mitosis. Localizes to the midbody during cytokinesis (By similarity)
Subunit: Septins polymerize into heterooligomeric protein complexes that form filaments, and can associate with cellular membranes, actin filaments and microtubules. GTPase activity is required for filament formation (By similarity). Interacts with AURKB (By similarity)
KEGG pathways: Bacterial invasion of epithelial cells
GO function: GTP binding (IEA)
GO process: cell cycle (IEA); cell division (IEA)
GO component: septin complex (IEA)
Domains: Cell_div_GTP-bd; P-loop containing nucleoside triphosphate hydrolase; Septin